Ingenuity pathway analysis comparing gingivitis to healthy subjects
Insulin Response Genes in Different Stages of Periodontal Disease. N. Yu, et al. J Dent Res. 2015 Sep;94(9 Suppl):194S-200S. PMC4547205, F2

Ingenuity pathway analysis comparing gingivitis to healthy subjects. Functions and scores of 5 activated networks in gingivitis subjects are listed. The top-ranked network comprises endocrine disorders, metabolic disease, and carbohydrate metabolism functions (score = 25). The majority of molecules in this network are highlighted by red, indicating upregulation. Only 2 molecules are highlighted by green, indicating downregulation. Genes that are associated with these key network molecules but not included in the polymerase chain reaction array are not colored. Straight lines represent direct interaction, and dotted lines represent indirect interaction.

Text mining of the figure suggests these Homo sapiens genes: TRIB3, NRF1, INS, FOXC2, PPARGC1A, SREBF1, HNF4G, PPARGC1B
